Pathway figure: Activation of the "Role of BRCA1 in DNA Damage Response’ pathways in NCR versus CR samples
Paper: Gene expression profiling reveals activation of the FA/BRCA pathway in advanced squamous cervical cancer with intrinsic resistance and therapy failure. Ovidiu Balacescu, et al. BMC Cancer. 2014;14:246-246. PMC4021393, F2
Candidate Homo sapiens genes, from OCR of the figure and alias matching: ATRIP, ATR, ATM, MDC1, IFNG, ATF1, BARD1, BACH1, MSH2, MLH1, MRE11

Caption: Activation of the "Role of BRCA1 in DNA Damage Response’ pathways in NCR versus CR samples. Genes highlighted in red were significantly overexpressed in non-responsive compared with responsive cervical cancers.
